Glycine biosynthesis in Pyrobaculum islandicum (strain DSM 4184 / JCM 9189 / GEO3)

Class: Amino-acid biosynthesis

Sub-pathway: glycine from L-serine
Step 1 of 1: Serine hydroxymethyltransferase, gene glyA (Pisl_1090), UniProt A1RTI0, EC 2.1.2.-
  Cofactors: pyridoxal 5'-phosphate
  Location: Cytoplasm
  Function: Catalyzes the reversible interconversion of serine and glycine with a modified folate serving as the one-carbon carrier. Also exhibits a pteridine-independent aldolase activity toward beta-hydroxyamino acids, producing glycine and aldehydes, via a retro-aldol mechanism.
  Evidence for the pathway: by sequence model
